# MAPKAPK subfamily
Class: enzyme

Members:
- MAPK activated protein kinase 2: MAPKAPK2 (MAPK activated protein kinase 2)
- MAPK activated protein kinase 3: MAPKAPK3 (MAPK activated protein kinase 3)
- MAPK activated protein kinase 5: MAPKAPK5 (MAPK activated protein kinase 5)